# Xanthan gum Drug Metabolism Action Pathway (SMP0144652, PW146320)

Organism: Homo sapiens
Category: Drug Action

## Compounds and other labels in the diagram
Xanthan